Lipoprotein biosynthesis (signal peptide cleavage) in Escherichia coli (strain SMS-3-5 / SECEC)

Class: Protein modification

Member: Lipoprotein signal peptidase, gene lspA (EcSMS35_0025), UniProt B1LFV7, EC 3.4.23.36
  Release of signal peptides from bacterial membrane prolipoproteins. Hydrolyzes -Xaa-Yaa-Zaa-|-(S,diacylglyceryl)Cys-, in which Xaa is hydrophobic (preferably Leu), and Yaa (Ala or Ser) and Zaa (Gly or Ala) have small, neutral side chains.
  Location: Cell inner membrane; Multi-pass membrane protein
  Function: This protein specifically catalyzes the removal of signal peptides from prolipoproteins.
  Evidence for the pathway: by sequence model
